HPS4: pathway-derived functional interactions
Reactome functional interaction network. Organism: Homo sapiens.

- HPS4 acts on [catalysis] CHM, CHML, GDI1, GDI2, RAB32, RAB38.
- HPS4 is functionally linked, without direction, to [same complex] HPS1.